Reaction class: C1c-C2b:O1a-*:C1c+C6a-C2c+C6a; C1c-C2c:*-*:C1a+C1c+C6a-C1a+C2b+C6a
KEGG reaction class RC00977 (atom-type changes at the reaction centre, the different atoms and the matched atoms)

Substrate-product pairs
Mesaconate / L-threo-3-Methylmalate
2-Methylmaleate / D-threo-3-Methylmalate
2-Methylmaleate / D-erythro-3-Methylmalate

Reactions
Mesaconate + H2O <=> L-threo-3-Methylmalate (R03694)
2-Methylmaleate + H2O <=> D-threo-3-Methylmalate (R03897)
2-Methylmaleate + H2O <=> D-erythro-3-Methylmalate (R03898)

Pathways
Valine, leucine and isoleucine biosynthesis (rn00290)
C5-Branched dibasic acid metabolism (rn00660)
Metabolic pathways (rn01100)
2-Oxocarboxylic acid metabolism (rn01210)

Orthologs
3-isopropylmalate/(R)-2-methylmalate dehydratase large subunit [EC:4.2.1.33 4.2.1.35] (K01703)
3-isopropylmalate/(R)-2-methylmalate dehydratase small subunit [EC:4.2.1.33 4.2.1.35] (K01704)
